Ortholog: C-X-C motif chemokine 13
KEGG ortholog K10032
Symbol: CXCL13

[Pathways]
Cytokine-cytokine receptor interaction (map04060)
Viral protein interaction with cytokine and cytokine receptor (map04061)
Chemokine signaling pathway (map04062)

[Functional classification]
KEGG Orthology (KO) > Brite Hierarchies > Protein families: signaling and cellular processes > Cytokines and neuropeptides
Cytokines and neuropeptides > Cytokines > Chemokines

[Genes in model organisms]
Homo sapiens (human): CXCL13
Mus musculus (house mouse): Cxcl13
Rattus norvegicus (rat): Cxcl13
Danio rerio (zebrafish): cxcl13

[References]
Legler DF et al. B cell-attracting chemokine 1, a human CXC chemokine expressed in lymphoid tissues, selectively attracts B lymphocytes via BLR1/CXCR5. J Exp Med 187:655-60 (1998) PMID:9463416
